Tlr11 (MGI:MGI:3045226)
GO-CAM causal activity model. Organism: Mus musculus.

Annotated activities:
- Tlr11 acts causally upstream of or within response to bacterium [mutant phenotype: PMID 15001781]